A mathematical model (Mus musculus)

Compartments: cytosol (size 0.03916)

Species
- Arr: initial 1.26076e+06
- Arr_di: initial 1.1233e+06
- Arr_tetra: initial 891810
- Ca2_buff: initial 19.2199
- Ca2_free: initial 0.25; fixed
- G_GTP: initial 0
- Ga_GDP: initial 0
- Ga_GTP: initial 0
- Ga_GTP_PDE_a_Ga_GTP: initial 0
- Ga_GTP_a_PDE_a_Ga_GTP: initial 0
- Gbg: initial 0
- Gt: initial 8.1525e+06
- Ops: initial 0
- Ops_G: initial 0
- Ops_G_GTP: initial 0
- Ops_Gt: initial 0
- PDE: initial 2e+06
- PDE_Ga_GTP: initial 0
- PDE_a_Ga_GTP: initial 0
- R: initial 9.81525e+07
- R0: initial 0
- R0_G: initial 0
- R0_G_GTP: initial 0
- R0_Gt: initial 0
- R0_RKpre: initial 0
- R1: initial 0
- R1_Arr: initial 0
- R1_G: initial 0
- R1_G_GTP: initial 0
- R1_Gt: initial 0
- R1_RKpost: initial 0
- R1_RKpre: initial 0
- R2: initial 0
- R2_Arr: initial 0
- R2_G: initial 0
- R2_G_GTP: initial 0
- R2_Gt: initial 0
- R2_RKpost: initial 0
- R2_RKpre: initial 0
- R3: initial 0
- R3_Arr: initial 0
- R3_G: initial 0
- R3_G_GTP: initial 0
- R3_Gt: initial 0
- R3_RKpost: initial 0
- R3_RKpre: initial 0
- R4: initial 0
- R4_Arr: initial 0
- R4_G: initial 0
- R4_G_GTP: initial 0
- R4_Gt: initial 0
- R4_RKpost: initial 0
- R4_RKpre: initial 0
- R5: initial 0
- R5_Arr: initial 0
- R5_G: initial 0
- R5_G_GTP: initial 0
- R5_Gt: initial 0
- R5_RKpost: initial 0
- R5_RKpre: initial 0
- R6: initial 0
- R6_Arr: initial 0
- R6_G: initial 0
- R6_G_GTP: initial 0
- R6_Gt: initial 0
- R6_RKpost: initial 0
- R6_RKpre: initial 0
- RGS: initial 100000
- RGS_Ga_GTP_a_PDE_a_Ga_GTP: initial 0
- RGS_PDE_a_Ga_GTP: initial 0
- RK: initial 580
- R_Gt: initial 1.8475e+06
- RecR_Ca: initial 510930
- RecR_Ca_RK: initial 199420
- RecT: initial 9.28965e+06
- cGMP: initial 6.4944

Reactions
1. v_r1: R => R0
   rate = stimulus * R / Rtot
   Photoactivation of unphosphorylated R
2. v_rstprec: R_Gt => R0_Gt
   rate = stimulus * R_Gt / Rtot
   Photoactivation of pre-coupled R-Gt
3. v_r2_0: R0 + RK <=> R0_RKpre
   rate = kRK1_0 * RK * R0 - kRK2 * R0_RKpre
   Binding of R0 and RK. The association rate constant is assumed to decrease exponentially with increasing phosphorylations.
4. v_r2_1: R1 + RK <=> R1_RKpre
   rate = kRK1_1 * RK * R1 - kRK2 * R1_RKpre
   Binding of R1 and RK. The association rate constant is assumed to decrease exponentially with increasing phosphorylations.
5. v_r2_2: R2 + RK <=> R2_RKpre
   rate = kRK1_2 * RK * R2 - kRK2 * R2_RKpre
   Binding of R2 and RK. The association rate constant is assumed to decrease exponentially with increasing phosphorylations.
6. v_r2_3: R3 + RK <=> R3_RKpre
   rate = kRK1_3 * RK * R3 - kRK2 * R3_RKpre
   Binding of R3 and RK. The association rate constant is assumed to decrease exponentially with increasing phosphorylations.
7. v_r2_4: R4 + RK <=> R4_RKpre
   rate = kRK1_4 * RK * R4 - kRK2 * R4_RKpre
   Binding of R4 and RK. The association rate constant is assumed to decrease exponentially with increasing phosphorylations.
8. v_r2_5: R5 + RK <=> R5_RKpre
   rate = kRK1_5 * RK * R5 - kRK2 * R5_RKpre
   Binding of R5 and RK. The association rate constant is assumed to decrease exponentially with increasing phosphorylations.
9. v_r2_6: R6 + RK <=> R6_RKpre
   rate = kRK1_6 * RK * R6 - kRK2 * R6_RKpre
   Binding of R6 and RK. The association rate constant is assumed to decrease exponentially with increasing phosphorylations.
10. v_r3_0: R0_RKpre => R1_RKpost
   rate = kRK3_ATP * R0_RKpre
   Phosphorylation of R0 to give R1
11. v_r3_1: R1_RKpre => R2_RKpost
   rate = kRK3_ATP * R1_RKpre
   Phosphorylation of R1 to give R2
12. v_r3_2: R2_RKpre => R3_RKpost
   rate = kRK3_ATP * R2_RKpre
   Phosphorylation of R2 to give R3
13. v_r3_3: R3_RKpre => R4_RKpost
   rate = kRK3_ATP * R3_RKpre
   Phosphorylation of R3 to give R4
14. v_r3_4: R4_RKpre => R5_RKpost
   rate = kRK3_ATP * R4_RKpre
   Phosphorylation of R4 to give R5
15. v_r3_5: R5_RKpre => R6_RKpost
   rate = kRK3_ATP * R5_RKpre
   Phosphorylation of R5 to give R6
16. v_r4_1: R1_RKpost => R1 + RK
   rate = kRK4 * R1_RKpost
   Dissociation of the R1-RK complex
17. v_r4_2: R2_RKpost => R2 + RK
   rate = kRK4 * R2_RKpost
   Dissociation of the R2-RK complex
18. v_r4_3: R3_RKpost => R3 + RK
   rate = kRK4 * R3_RKpost
   Dissociation of the R3-RK complex
19. v_r4_4: R4_RKpost => R4 + RK
   rate = kRK4 * R4_RKpost
   Dissociation of the R4-RK complex
20. v_r4_5: R5_RKpost => R5 + RK
   rate = kRK4 * R5_RKpost
   Dissociation of the R5-RK complex
21. v_r4_6: R6_RKpost => R6 + RK
   rate = kRK4 * R6_RKpost
   Dissociation of the R6-RK complex
22. v_r5_1: Arr + R1 <=> R1_Arr
   rate = kA1_1 * Arr * R1 - kA2 * R1_Arr
   Binding of R1 and Arr. The association rate constant increases linearly with the first four phosphorylations.
23. v_r5_2: Arr + R2 <=> R2_Arr
   rate = kA1_2 * Arr * R2 - kA2 * R2_Arr
   Binding of R2 and Arr. The association rate constant increases linearly with the first four phosphorylations.
24. v_r5_3: Arr + R3 <=> R3_Arr
   rate = kA1_3 * Arr * R3 - kA2 * R3_Arr
   Binding of R3 and Arr. The association rate constant increases linearly with the first four phosphorylations.
25. v_r5_4: Arr + R4 <=> R4_Arr
   rate = kA1_4 * Arr * R4 - kA2 * R4_Arr
   Binding of R4 and Arr. The association rate constant increases linearly with the first four phosphorylations.
26. v_r5_5: Arr + R5 <=> R5_Arr
   rate = kA1_5 * Arr * R5 - kA2 * R5_Arr
   Binding of R5 and Arr. The association rate constant increases linearly with the first four phosphorylations.
27. v_r5_6: Arr + R6 <=> R6_Arr
   rate = kA1_6 * Arr * R6 - kA2 * R6_Arr
   Binding of R6 and Arr. The association rate constant increases linearly with the first four phosphorylations.
28. v_r6_1: R1_Arr => Arr + Ops
   rate = kA3 * R1_Arr
   Arr-mediated inactivation of R1.
29. v_r6_2: R2_Arr => Arr + Ops
   rate = kA3 * R2_Arr
   Arr-mediated inactivation of R2.
30. v_r6_3: R3_Arr => Arr + Ops
   rate = kA3 * R3_Arr
   Arr-mediated inactivation of R3.
31. v_r6_4: R4_Arr => Arr + Ops
   rate = kA3 * R4_Arr
   Arr-mediated inactivation of R4.
32. v_r6_5: R5_Arr => Arr + Ops
   rate = kA3 * R5_Arr
   Arr-mediated inactivation of R5.
33. v_r6_6: R6_Arr => Arr + Ops
   rate = kA3 * R6_Arr
   Arr-mediated inactivation of R6.
34. v_r7_0: R0 => Ops
   rate = ktherm * R0
   Thermal decay of catalytic active form of R0 to give Ops.
35. v_r7_1: R1 => Ops
   rate = ktherm * R1
   Thermal decay of catalytic active form of R1 to give Ops.
36. v_r7_2: R2 => Ops
   rate = ktherm * R2
   Thermal decay of catalytic active form of R2 to give Ops.
37. v_r7_3: R3 => Ops
   rate = ktherm * R3
   Thermal decay of catalytic active form of R3 to give Ops.
38. v_r7_4: R4 => Ops
   rate = ktherm * R4
   Thermal decay of catalytic active form of R4 to give Ops.
39. v_r7_5: R5 => Ops
   rate = ktherm * R5
   Thermal decay of catalytic active form of R5 to give Ops.
40. v_r7_6: R6 => Ops
   rate = ktherm * R6
   Thermal decay of catalytic active form of R6 to give Ops.
41. v_r8: Gt + Ops <=> Ops_Gt
   rate = kG1ops * Ops * Gt - kG2ops * Ops_Gt
   Spontaneous Ops activity.
42. v_r9: Ops_Gt <=> Ops_G
   rate = kOps * Ops_Gt - kG4_GDP * Ops_G
   GDP dissociation from the Ops-Gt complex.
43. v_r10: Ops_G => Ops_G_GTP
   rate = kG5_GTP * Ops_G
   GTP binding to the Ops-Gt complex.
44. v_r11: Ops_G_GTP => G_GTP + Ops
   rate = kG6 * Ops_G_GTP
   Dissociation of the Ops-G_GTP complex
45. v_r12: Ops => R
   rate = kRrecyc * Ops
   Chromophore regeneration by 11-cis retinal binding to Ops.
46. v_GtRpre: Gt + R <=> R_Gt
   rate = kGpre1 * Gt * R - kGpre2 * R_Gt
   Pre-coupling of inactive R to Gt
47. v_r13_0: Gt + R0 <=> R0_Gt
   rate = kG1_0 * Gt * R0 - kG2 * R0_Gt
   Binding of R0 and Gt. The association rate constant is assumed to decrease exponentially with increasing phosphorylations.
48. v_r13_1: Gt + R1 <=> R1_Gt
   rate = kG1_1 * Gt * R1 - kG2 * R1_Gt
   Binding of R1 and Gt. The association rate constant is assumed to decrease exponentially with increasing phosphorylations.
49. v_r13_2: Gt + R2 <=> R2_Gt
   rate = kG1_2 * Gt * R2 - kG2 * R2_Gt
   Binding of R2 and Gt. The association rate constant is assumed to decrease exponentially with increasing phosphorylations.
50. v_r13_3: Gt + R3 <=> R3_Gt
   rate = kG1_3 * Gt * R3 - kG2 * R3_Gt
   Binding of R3 and Gt. The association rate constant is assumed to decrease exponentially with increasing phosphorylations.
51. v_r13_4: Gt + R4 <=> R4_Gt
   rate = kG1_4 * Gt * R4 - kG2 * R4_Gt
   Binding of R4 and Gt. The association rate constant is assumed to decrease exponentially with increasing phosphorylations.
52. v_r13_5: Gt + R5 <=> R5_Gt
   rate = kG1_5 * Gt * R5 - kG2 * R5_Gt
   Binding of R5 and Gt. The association rate constant is assumed to decrease exponentially with increasing phosphorylations.
53. v_r13_6: Gt + R6 <=> R6_Gt
   rate = kG1_6 * Gt * R6 - kG2 * R6_Gt
   Binding of R6 and Gt. The association rate constant is assumed to decrease exponentially with increasing phosphorylations.
54. v_r14_0: R0_Gt <=> R0_G
   rate = kG3 * R0_Gt - kG4_GDP * R0_G
   GDP dissociation from the R0-Gt complex.
55. v_r14_1: R1_Gt <=> R1_G
   rate = kG3 * R1_Gt - kG4_GDP * R1_G
   GDP dissociation from the R1-Gt complex.
56. v_r14_2: R2_Gt <=> R2_G
   rate = kG3 * R2_Gt - kG4_GDP * R2_G
   GDP dissociation from the R2-Gt complex.
57. v_r14_3: R3_Gt <=> R3_G
   rate = kG3 * R3_Gt - kG4_GDP * R3_G
   GDP dissociation from the R3-Gt complex.
58. v_r14_4: R4_Gt <=> R4_G
   rate = kG3 * R4_Gt - kG4_GDP * R4_G
   GDP dissociation from the R4-Gt complex.
59. v_r14_5: R5_Gt <=> R5_G
   rate = kG3 * R5_Gt - kG4_GDP * R5_G
   GDP dissociation from the R5-Gt complex.
60. v_r14_6: R6_Gt <=> R6_G
   rate = kG3 * R6_Gt - kG4_GDP * R6_G
   GDP dissociation from the R6-Gt complex.
61. v_r15_0: R0_G => R0_G_GTP
   rate = kG5_GTP * R0_G
   GTP binding to the R0-Gt complex.
62. v_r15_1: R1_G => R1_G_GTP
   rate = kG5_GTP * R1_G
   GTP binding to the R1-Gt complex.
63. v_r15_2: R2_G => R2_G_GTP
   rate = kG5_GTP * R2_G
   GTP binding to the R2-Gt complex.
64. v_r15_3: R3_G => R3_G_GTP
   rate = kG5_GTP * R3_G
   GTP binding to the R3-Gt complex.
65. v_r15_4: R4_G => R4_G_GTP
   rate = kG5_GTP * R4_G
   GTP binding to the R4-Gt complex.
66. v_r15_5: R5_G => R5_G_GTP
   rate = kG5_GTP * R5_G
   GTP binding to the R5-Gt complex.
67. v_r15_6: R6_G => R6_G_GTP
   rate = kG5_GTP * R6_G
   GTP binding to the R6-Gt complex.
68. v_r16_0: R0_G_GTP => G_GTP + R0
   rate = kG6 * R0_G_GTP
   Dissociation of the R0-G_GTP complex.
69. v_r16_1: R1_G_GTP => G_GTP + R1
   rate = kG6 * R1_G_GTP
   Dissociation of the R1-G_GTP complex.
70. v_r16_2: R2_G_GTP => G_GTP + R2
   rate = kG6 * R2_G_GTP
   Dissociation of the R2-G_GTP complex.
71. v_r16_3: R3_G_GTP => G_GTP + R3
   rate = kG6 * R3_G_GTP
   Dissociation of the R3-G_GTP complex.
72. v_r16_4: R4_G_GTP => G_GTP + R4
   rate = kG6 * R4_G_GTP
   Dissociation of the R4-G_GTP complex.
73. v_r16_5: R5_G_GTP => G_GTP + R5
   rate = kG6 * R5_G_GTP
   Dissociation of the R5-G_GTP complex.
74. v_r16_6: R6_G_GTP => G_GTP + R6
   rate = kG6 * R6_G_GTP
   Dissociation of the R6-G_GTP complex.
75. v_r17: G_GTP => Ga_GTP + Gbg
   rate = kG7 * G_GTP
   Dissociation of trimeric Gt into α and βγ subunits.
76. v_r18: Ga_GTP + PDE <=> PDE_Ga_GTP
   rate = kP1 * PDE * Ga_GTP - kP1_rev * PDE_Ga_GTP
   Binding of G_α_GTP to one PDE inactive subunit.
77. v_r19: PDE_Ga_GTP => PDE_a_Ga_GTP
   rate = kP2 * PDE_Ga_GTP
   Activation of the PDE-G_α_GTP complex.
78. v_r20: Ga_GTP + PDE_a_Ga_GTP => Ga_GTP_PDE_a_Ga_GTP
   rate = kP3 * PDE_a_Ga_GTP * Ga_GTP
   Binding of G_α_GTP to singly active PDE.
79. v_r21: Ga_GTP_PDE_a_Ga_GTP => Ga_GTP_a_PDE_a_Ga_GTP
   rate = kP4 * Ga_GTP_PDE_a_Ga_GTP
   Activation of the second G_α_GTP-bound PDE subunit.
80. v_r22: Ga_GTP_a_PDE_a_Ga_GTP + RGS => RGS_Ga_GTP_a_PDE_a_Ga_GTP
   rate = kRGS1 * RGS * Ga_GTP_a_PDE_a_Ga_GTP
   Binding of RGS9-1 complex to a doubly-active PDE tetramer.
81. v_r23: RGS_Ga_GTP_a_PDE_a_Ga_GTP => Ga_GDP + PDE_a_Ga_GTP + RGS
   rate = kRGS2 * RGS_Ga_GTP_a_PDE_a_Ga_GTP
   RGS9-1-mediated deactivation of one of two PDE active subunits.
82. v_r24: PDE_a_Ga_GTP + RGS => RGS_PDE_a_Ga_GTP
   rate = kRGS1 * RGS * PDE_a_Ga_GTP
   Binding of RGS9-1 complex to a singly-active PDE tetramer.
83. v_r25: RGS_PDE_a_Ga_GTP => Ga_GDP + PDE + RGS
   rate = kRGS2 * RGS_PDE_a_Ga_GTP
   RGS9-1-mediated deactivation of a singly active PDE.
84. v_r26: PDE_a_Ga_GTP => Ga_GDP + PDE
   rate = kPDEshutoff * PDE_a_Ga_GTP
   Inactivation of the PDE*-G_α_GTP complex by G_α_GTP's inate GTPase activity.
85. v_r27: Ga_GTP_a_PDE_a_Ga_GTP => Ga_GDP + PDE_a_Ga_GTP
   rate = kPDEshutoff * Ga_GTP_a_PDE_a_Ga_GTP
   Inactivation of one of the two active PDE subunits by G_α_GTP's inate GTPase activity.
86. v_r28: Ga_GTP => Ga_GDP
   rate = kGshutoff * Ga_GTP
   G_α_GTP auto-catalytic GTPase activity
87. v_r29: Ga_GDP + Gbg => Gt
   rate = kGrecyc * Gbg * Ga_GDP
   Reconstitution of Gt heterotrimer from inactive subunits
88. v_r30: RecT + Ca2_free <=> RecR_Ca
   rate = kRec1 * RecT * Ca2_free - kRec2 * RecR_Ca
   Ca2+-induced Rec conformation change
89. v_r31: RK + RecR_Ca <=> RecR_Ca_RK
   rate = kRec3 * RecR_Ca * RK - kRec4 * RecR_Ca_RK
   Binding of RK to Ca2+-bound Rec
90. v_r_diarr: 2 Arr <=> Arr_di
   rate = kA4 * Arr * Arr - kA5 * Arr_di
   Arr homo-dimerization
91. v_r_tetraarr: 2 Arr_di <=> Arr_tetra
   rate = kA4 * Arr_di * Arr_di - kA5 * Arr_tetra
   Arr homo-tetramerization
92. v_r33: Ca2_free <=> Ca2_buff
   rate = k1 * (eT - Ca2_buff) * Ca2_free - k2 * Ca2_buff
   Ca2+ association and dissociation from intracellular buffers with total concentration eT.
93. v_r34: Ca2_free => (nothing)
   rate = gammaCa * (Ca2_free - Ca2_0)
   Intracellular Ca2+ efflux via the Na+/Ca2+-K+ exchanger.
94. v_r35: (nothing) => Ca2_free
   modifier: cGMP (raises the rate)
   rate = 1000000 * fCa * Jdark / ((2 + fCa) * F * Vcyto) * (cGMP / cGMPdark)^ncg
   Extracellular Ca2+ influx via the cGMP-gated cation channels.
95. v_r36: (nothing) => cGMP
   modifier: Ca2_free (lowers the rate)
   rate = alfamax / (1 + (Ca2_free / Kc1)^m1) + alfamax / (1 + (Ca2_free / Kc2)^m2)
   cGMP synthesis by guanylate cyclases.
96. v_r37: cGMP => (nothing)
   modifiers: Ga_GTP_PDE_a_Ga_GTP (raises the rate), Ga_GTP_a_PDE_a_Ga_GTP (raises the rate), PDE_a_Ga_GTP (raises the rate)
   rate = (betadark + betasub * E) * cGMP
   cGMP hydrolysis by PDE.

Rules and equations
- background = flashBG
- premag = flash0Mag / flash0Dur
- mag = flashMag / flashDur
- predur = flash0Dur
- dur = flashDur
- del = flashDel
- preflash = {premag if time <= predur; otherwise 0}
- testflash = {mag if time >= del and time <= del + dur; otherwise 0}
- stimulus = background + preflash + testflash + otherstimulus
- numConcFactor = 1 / (602200 * Vcyto)
- kRK1_1 = kRK1_0 * exp(-omega)
- kRK1_2 = kRK1_0 * exp((-omega) * 2)
- kRK1_3 = kRK1_0 * exp((-omega) * 3)
- kRK1_4 = kRK1_0 * exp((-omega) * 4)
- kRK1_5 = kRK1_0 * exp((-omega) * 5)
- kRK1_6 = 0
- kA1_1 = kArr
- kA1_2 = kArr + 1 * m_Arr
- kA1_3 = kArr + 2 * m_Arr
- kA1_4 = kArr + 3 * m_Arr
- kA1_5 = kArr + 3 * m_Arr
- kA1_6 = kArr + 3 * m_Arr
- kGpre1 = kG1_0 * 1.6
- kGpre2 = kG2 * 315
- kG1ops = kG1_0 * 1.9
- kG2ops = kG2 * 3
- kG1_1 = kG1_0 * exp(-omega_G)
- kG1_2 = kG1_0 * exp((-omega_G) * 2)
- kG1_3 = kG1_0 * exp((-omega_G) * 3)
- kG1_4 = kG1_0 * exp((-omega_G) * 4)
- kG1_5 = kG1_0 * exp((-omega_G) * 5)
- kG1_6 = kG1_0 * exp((-omega_G) * 6)
- E = PDE_a_Ga_GTP + 2 * Ga_GTP_a_PDE_a_Ga_GTP + Ga_GTP_PDE_a_Ga_GTP
- Ca2_frac = (Ca2_free - Ca2_0) / (Ca2dark - Ca2_0)
- J = 2 / (2 + fCa) * (cGMP / cGMPdark)^ncg * Jdark + fCa / (fCa + 2) * Ca2_frac * Jdark
- deltaJ = Jdark - J
- d(Ca2_free)/dt = -v_r33 - v_r34 + v_r35 - 2 * v_r30 * numConcFactor

Parameters
Rtot = 1e+08; PDEtot = 2e+06; Gtot = 1e+07; RGStot = 100000; ArrTot = 7.0746e+06; flashBG = 0; flash0Dur = 0.001; flash0Mag = 0; flashDel = 0; flashDur = 0.001; flashMag = 0; otherstimulus = 0
kRK1_0 = 0.1724; omega = 2.5; kRK2 = 250; kRK3_ATP = 4000; kRK4 = 250; kArr = 9.9147e-06; kA2 = 0.026; m_Arr = 9.5475e-06; kA3 = 1.1651; kA4 = 2.9965e-07; kA5 = 0.424; kOps = 6.1172e-13
kRrecyc = 0.0007; omega_G = 0.6; kG1_0 = 0.001; kG2 = 2200; kG3 = 8500; kG4_GDP = 400; kG5_GTP = 3500; kG6 = 8500; kG7 = 200; kGrecyc = 2; kGshutoff = 0.05; kP1 = 0.05497
kP1_rev = 0; kP2 = 940.7; kP3 = 1.4983e-09; kP4 = 21.088; kPDEshutoff = 0.1; kRGS1 = 4.8182e-05; kRGS2 = 98; kRec1 = 0.011; kRec2 = 0.05; kRec3 = 0.00041081; kRec4 = 0.610084; Vcyto = 0.03916
Kc1 = 0.171; Kc2 = 0.059; m1 = 3; m2 = 1.5; alfamax = 60; betadark = 3.19; betasub = 0.0021826; fCa = 0.12; Jdark = 14.87; F = 96485.3; cGMPdark = 6.4944; ncg = 3.8
gammaCa = 981.356; Ca2dark = 0.25; Ca2_0 = 0.023; k1 = 9.37059; k2 = 46.412; eT = 400; ktherm = 0.0238

This is Invergo2014 - Phototransduction cascade in mouse rod cells (BioModels BIOMD0000000578).

Organism: Mus musculus
Publication: PMID 24675755
Annotated as: GO:0007602

Invergo2014 - Phototransduction cascade in mouse rod cells
This model is described in the article:
A comprehensive model of the phototransduction cascade in mouse rod cells.
Invergo BM, Dell'Orco D, Montanucci L, Koch KW, Bertranpetit J.
Mol Biosyst 2014 Jun; 10(6): 1481-1489
Abstract:
Vertebrate visual phototransduction is perhaps the most well-studied G-protein signaling pathway. A wealth of available biochemical and electrophysiological data has resulted in a rich history of mathematical modeling of the system. However, while the most comprehensive models have relied upon amphibian biochemical and electrophysiological data, modern research typically employs mammalian species, particularly mice, which exhibit significantly faster signaling dynamics. In this work, we present an adaptation of a previously published, comprehensive model of amphibian phototransduction that can produce quantitatively accurate simulations of the murine photoresponse. We demonstrate the ability of the model to predict responses to a wide range of stimuli and under a variety of mutant conditions. Finally, we employ the model to highlight a likely unknown mechanism related to the interaction between rhodopsin and rhodopsin kinase.